Kluyveromyces_marxianus-GEM: Styrene degradation
Organism: Kluyveromyces marxianus
1 reaction and 2 genes.

1. acrylic acid[c]+ammonium[c]<=>acrylamide[c]+H2O[c]+H+[c], EC 3.5.1.4
   acrylic acid + ammonium <-> acrylamide + H+ + H2O  (cytoplasm)
   Genes: KLMA_50328 or amdS or amdS or amdS
   KEGG R05551